Organism: Carboxydothermus hydrogenoformans (strain ATCC BAA-161 / DSM 6008 / Z-2901)

Sub-pathway: (S)-tetrahydrodipicolinate from L-aspartate
Step 4 of 4: 4-hydroxy-tetrahydrodipicolinate reductase, gene dapB (CHY_1151), UniProt Q3ACY8, EC 1.17.1.8
  (S)-2,3,4,5-tetrahydrodipicolinate + NAD(+) + H2O = (2S,4S)-4-hydroxy-2,3,4,5-tetrahydrodipicolinate + NADH + H(+) [RHEA:35323]
  (S)-2,3,4,5-tetrahydrodipicolinate + NADP(+) + H2O = (2S,4S)-4-hydroxy-2,3,4,5-tetrahydrodipicolinate + NADPH + H(+) [RHEA:35331]
  Location: Cytoplasm
  Evidence for the pathway: by sequence model

Sub-pathway: LL-2,6-diaminopimelate from (S)-tetrahydrodipicolinate (aminotransferase route)
Step 1 of 1: LL-diaminopimelate aminotransferase, gene dapL (CHY_1492), UniProt Q3AC10, EC 2.6.1.83
  (2S,6S)-2,6-diaminopimelate + 2-oxoglutarate = (S)-2,3,4,5-tetrahydrodipicolinate + L-glutamate + H2O + H(+) [RHEA:23988]
  Cofactors: pyridoxal 5'-phosphate
  Evidence for the pathway: by sequence model

Sub-pathway: DL-2,6-diaminopimelate from LL-2,6-diaminopimelate
Step 1 of 1: Diaminopimelate epimerase, gene dapF (CHY_1493), UniProt Q3AC09, EC 5.1.1.7
  (2S,6S)-2,6-diaminopimelate = meso-2,6-diaminopimelate [RHEA:15393]
  Location: Cytoplasm
  Evidence for the pathway: by sequence model

Pathway: L-lysine biosynthesis via DAP pathway (amino-acid biosynthesis) in Carboxydothermus hydrogenoformans (strain ATCC BAA-161 / DSM 6008 / Z-2901).
